Organism: Actinobacillus succinogenes (strain ATCC 55618 / DSM 22257 / CCUG 43843 / 130Z)

Sub-pathway: UMP from uracil
Step 1 of 1: Uracil phosphoribosyltransferase, gene upp (Asuc_1771), UniProt A6VQ76, EC 2.4.2.9
  UMP + diphosphate = 5-phospho-alpha-D-ribose 1-diphosphate + uracil [RHEA:13017]
  Cofactors: Mg(2+)
  Regulation: Allosterically activated by GTP.
  Evidence for the pathway: by sequence model

Pathway: UMP biosynthesis via salvage pathway (pyrimidine metabolism) in Actinobacillus succinogenes (strain ATCC 55618 / DSM 22257 / CCUG 43843 / 130Z).
